Chloromethyl methyl ether
KEGG compound C19160

Properties
  Formula: C2H5ClO
  Exact mass: 80.0029
  Mol weight: 80.51

Cross-references
  CAS: 107-30-2
  PubChem: 124489832
  ChEBI: 82271
